Cdkn2a: innate immunity interactions
Curated in InnateDB. Organism: Mus musculus.

Phc2 physically associates with Cdkn2a exon (physical association; Cdkn2a DNA). chromatin immunoprecipitation assay, fibroblast, embryonic fibroblast cell line, PMID 16024804
Sox2 physically associates with Cdkn2a gene (physical association; Cdkn2a DNA). chromatin immunoprecipitation assay, squamous epithelial cell, squamous cell carcinoma cell, PMID 24909994